Reaction: 5-O-beta-D-Mycaminosyltylactone + 2 NADPH + 2 Oxygen + 2 H+ <=> 20-Oxo-5-O-beta-mycaminosyltylactone + 2 NADP+ + 3 H2O
KEGG reaction R06449

Equation:
5-O-beta-D-Mycaminosyltylactone + 2 NADPH + 2 Oxygen + 2 H+ <=> 20-Oxo-5-O-beta-mycaminosyltylactone + 2 NADP+ + 3 H2O

Compounds:
- H2O (C00001, H2O)
- NADPH (C00005, C21H30N7O17P3)
- NADP+ (C00006, C21H29N7O17P3)
- Oxygen (C00007, O2)
- H+ (C00080, H)
- 5-O-beta-D-Mycaminosyltylactone (C12001, C31H53NO8)
- 20-Oxo-5-O-beta-mycaminosyltylactone (C20760, C31H51NO9)

Substrate-product pairs:
- NADPH / NADP+ (RC00001)
- 5-O-beta-D-Mycaminosyltylactone / 20-Oxo-5-O-beta-mycaminosyltylactone (RC03223)

Pathways:
- Biosynthesis of 12-, 14- and 16-membered macrolides (map00522)
- Metabolic pathways (map01100)
- Biosynthesis of secondary metabolites (map01110)

Modules:
- Tylosin biosynthesis, methylmalonyl-CoA + malonyl-CoA => tylactone => tylosin (M00773)

Orthologs:
- cytochrome P450 TylI (tylI, CYP113B, K15992)

Comment:
- cytochrome P450,TylI
- multi-step reaction
